licofelone
Mus musculus, Comparative Toxicogenomics Database, MeSH C088092

Licofelone results in increased expression of mRNA:
- Il6 (PMID 17766677)
